Organism: Escherichia coli
Category: Metabolite Pathway / Metabolic

Steps
1. Water + S-Lactoylglutathione => L-Lactic acid + Hydrogen Ion + Glutathione; catalysed by Hydroxyacylglutathione hydrolase (gloB); EC 3.1.2.6
2. Ubiquinone-6 + L-Lactic acid => Ubiquinol-6 + Pyruvic acid; catalysed by D-lactate dehydrogenase (dld)
3. Pyruvaldehyde + Glutathione => S-Lactoylglutathione; catalysed by glyoxalase I (gloA); EC 4.4.1.5

Proteins
Hydroxyacylglutathione hydrolase (gloB, P0AC84); Lactoylglutathione lyase (gloA, P0AC81); D-lactate dehydrogenase (dld, P06149)

Metabolites
Glutathione; Hydrogen Ion; L-Lactic acid; Pyruvaldehyde; Pyruvic acid; S-Lactoylglutathione; Ubiquinol-6; Ubiquinone-6; Water

Summary
The degradation of methylglyoxal starts with methylglyoxal being degraded by interacting with glutathione and a glyoxalase resulting in the release of a (R)-S-lactoylglutatione. This compound in turn reacts with a water molecule through a glyoxalase II resulting in the releas of glutathione, a hydrogen ion and an R-lactate. The R-lactate in turn reacts with an ubiquinone through a D-lactate dehydrogenase resulting in the release of an ubiquinol and a pyruvate which can then be incorporated the pyruvate metabolism

References
PMID 10944213, PMID 16567800, PMID 10597025, PMID 21143325, PMID 25670698, PMID 9047352, PMID 9628737, PMID 9278503, PMID 16738553, PMID 17196158, PMID 6386470, PMID 3882663, PMID 4582730, PMID 7798255, PMID 9097039

Pathway: Methylglyoxal Degradation I (SMP0002125, PW002113)